SPC25
Organism: Homo sapiens
Identifier: Q9HBM1
Protein name: Kinetochore protein Spc25

Regulation collected from pathway and interaction resources:
Binding partners, no direction known: KNL1 [HINT, Lit-BM-17; PMID 23334297, 26496610, 33961781, 26186194]; NDC80 [HINT, HPRD, IntAct, SPIKE; PMID 14699129, 15961401, 33961781, 25416956, 17145710]; SPC24 [HINT, HuRI, IntAct, Lit-BM-17, SPIKE; PMID 15961401, 22371557, 26496610, 33961781, 38459127, 14738735, 32296183, 26186194, 17145710]

Intercellular roles and location: intracellular